spermine monoaldehyde + NAD(+) + H2O = N-(2-carboxyethyl)spermidine + NADH + 2 H(+)
Rhea reaction RHEA:69168

Left side:
- spermine monoaldehyde [spermine monoaldehyde(+3)]: CHEBI:180903; formula C10H26N3O, charge 3; SMILES [NH3+]CCC[NH2+]CCCC[NH2+]CCC=O
- NAD(+) [NAD(1−)]: CHEBI:57540; formula C21H26N7O14P2, charge -1; SMILES NC(=O)c1ccc[n+]([C@@H]2O[C@H](COP(=O)([O-])OP(=O)([O-])OC[C@H]3O[C@@H](n4cnc5c(N)ncnc54)[C@H](O)[C@@H]3O)[C@@H](O)[C@H]2O)c1
- H2O [water]: CHEBI:15377; formula H2O, charge 0; SMILES O
Right side:
- N-(2-carboxyethyl)spermidine [N-(2-carboxyethyl)spermidine(2+)]: CHEBI:180913; formula C10H25N3O2, charge 2; SMILES [NH3+]CCC[NH2+]CCCC[NH2+]CCC(=O)[O-]
- NADH [NADH(2−)]: CHEBI:57945; formula C21H27N7O14P2, charge -2; SMILES NC(=O)C1=CN([C@@H]2O[C@H](COP(=O)([O-])OP(=O)([O-])OC[C@H]3O[C@@H](n4cnc5c(N)ncnc54)[C@H](O)[C@@H]3O)[C@@H](O)[C@H]2O)C=CC1
- 2 x H(+) [hydron]: CHEBI:15378; formula H, charge 1; SMILES [H+]
Reaction SMILES (left to right): [NH3+]CCC[NH2+]CCCC[NH2+]CCC=O.NC(=O)C1=CC=C[N+]([C@@H]2O[C@H](COP(=O)([O-])OP(=O)([O-])OC[C@H]3O[C@@H](N4C=NC5=C4N=CN=C5N)[C@H](O)[C@@H]3O)[C@@H](O)[C@H]2O)=C1.[H]O[H]>>[NH3+]CCC[NH2+]CCCC[NH2+]CCC(=O)[O-].NC(=O)C1=CN([C@@H]2O[C@H](COP(=O)([O-])OP(=O)([O-])OC[C@H]3O[C@@H](N4C=NC5=C4N=CN=C5N)[C@H](O)[C@@H]3O)[C@@H](O)[C@H]2O)C=CC1.[H+].[H+]
Status: approved, chemically balanced.
Gene Ontology function: GO:0004029 aldehyde dehydrogenase (NAD+) activity
Specific form of: an aldehyde + NAD(+) + H2O = a carboxylate + NADH + 2 H(+) (RHEA:16185)

Enzymes curated in Swiss-Prot (6 proteins, 6 organisms):
- Homo sapiens (Human): ALDH9A1, 4-trimethylaminobutyraldehyde dehydrogenase (P49189; experimental; PMID:1799975)
- Bos taurus (Bovine): ALDH9A1, 4-trimethylaminobutyraldehyde dehydrogenase (Q2KJH9; by similarity)
- Mus musculus (Mouse): Aldh9a1, 4-trimethylaminobutyraldehyde dehydrogenase (Q9JLJ2; by similarity)
- Pongo abelii (Sumatran orangutan) (Pongo pygmaeus abelii): ALDH9A1, 4-trimethylaminobutyraldehyde dehydrogenase (Q5R8A4; by similarity)
- Rattus norvegicus (Rat): Aldh9a1, 4-trimethylaminobutyraldehyde dehydrogenase (Q9JLJ3; by similarity)
- Sus scrofa (Pig): ALDH9A1, 4-trimethylaminobutyraldehyde dehydrogenase (Q29228; by similarity)

Literature: PMID:2071588
